Organism: Klebsiella pneumoniae subsp. pneumoniae (strain ATCC 700721 / MGH 78578)

Sub-pathway: L-tryptophan from chorismate
Step 5 of 5: Tryptophan synthase alpha chain, gene trpA (KPN78578_12250), UniProt A6T7W5, EC 4.2.1.20
  (1S,2R)-1-C-(indol-3-yl)glycerol 3-phosphate + L-serine = D-glyceraldehyde 3-phosphate + L-tryptophan + H2O [RHEA:10532]
  Evidence for the pathway: by sequence model
Step 5 of 5: Tryptophan synthase beta chain, gene trpB (KPN78578_12260), UniProt A6T7W6, EC 4.2.1.20
  (1S,2R)-1-C-(indol-3-yl)glycerol 3-phosphate + L-serine = D-glyceraldehyde 3-phosphate + L-tryptophan + H2O [RHEA:10532]
  Cofactors: pyridoxal 5'-phosphate
  Function: The beta subunit is responsible for the synthesis of L-tryptophan from indole and L-serine.
  Evidence for the pathway: by sequence model

Pathway: L-tryptophan biosynthesis (amino-acid biosynthesis) in Klebsiella pneumoniae subsp. pneumoniae (strain ATCC 700721 / MGH 78578).
